Molecular mechanisms of FGFR3 signaling in cartilage
Sixteen years and counting: the current understanding of fibroblast growth factor receptor 3 (FGFR3) signaling in skeletal dysplasias. Silvie Foldynova-Trantirkova, et al. Hum Mutat. ;33(1):29-41. PMC3240715, Figure 3

Molecular mechanisms of FGFR3 signaling in cartilage. Aberrant activation of FGFR3 alters chondrocyte behaviour by inducing premature growth arrest, loss of extracellular matrix, altered differentiation and changes in cell shape. Together, these cellular phenotypes (grey arrows) contribute to profound disruption of the growth plate cartilage resulting in skeletal dysplasia. At the molecular level, the growth arrest phenotype is mediated by induction of several inhibitors of the cell cycle, belonging to cip/kip family (p21) or INK4 family (p16, p18, p19), whereas the loss of the extracellular matrix originates from both inhibition of production of major matrix components (collagen type II and aggrecan), and active matrix degradation, mediated by several members of matrix metalloproteinase family (MMP). Expression of two important physiological regulators of chondrocyte differentiation, Indian hedgehog (Ihh) and parathyroid hormone related protein (PTHrP), is inhibited by FGFR3 in cartilage, likely contributing to impaired chondrocyte hypertrophic differentiation. ERK MAP kinase is a major pathway for growth arrest, extracellular matrix loss and impaired chondrocyte differentiation. FGFR3 causes prolonged activation of the ERK signaling module (RAS-RAF-MEK-ERK), mediated by adapter (GAB1, FRS2 and SHC)-driven recruitment of SHP2-GRB2-SOS1 complexes to the cell membrane, where they activate RAS. In addition, SNAIL1 transcription factor is involved in regulation of FGFR3-mediated ERK activity, although the exact nature of this regulation is not presently clear (question marks). The FGFR3-mediated activation of the ERK pathway is antagonized by CNP signaling, which inhibits ERK pathway by inactivation of RAF kinase, via inhibitory phosphorylation mediated by cGMP-activated protein kinase (PKG). Some FGFR3 mutants also activate STAT1, possibly via direct phosphorylation at Y701. It is, however, currently unclear whether activated STAT1 or other STATs induce cell cycle inhibitor expression in cartilage, thereby contributing to the FGFR3-mediated growth arrest (question mark). Finally, chronic activation of FGFR3 leads to inhibition of canonical cytokine-STAT signaling in chondrocytes, via both induction of SOCS inhibitors of cytokine signaling and inhibition of expression of receptors for IL6 (IL6Rα) or LIF (LIFR). As the latter cytokines represent positive regulators of chondrocyte proliferation, their inhibition might contribute to the pathological effects of FGFR3. NPR-B - natriuretic peptide receptor B/guanylyl cyclase B; GTP - guanosine-5′-triphosphate; cGMP - cyclic guanosine monophosphate; gp130 - glycoprotein 130.

Possible Homo sapiens genes, matched automatically to the figure's text: LIF, IL6, CNP, LIFR, FGFR3, FRS2, GRB2, SOS1, GAB1, SOCS1, SOCS3, STAT1, STAT3, IHH
